alpha-Linolenic acid metabolism

ModelSEED model template for mycobacteria. Each reaction is followed by the functional roles that bring it into a model.

NADP + OPC-8:0 <=> NADPH + H+ + 12-OPDA (rxn02441; conditional)
O2 + Linolenate <=> 9(S)-HPOT (rxn07654; conditional)
  requires: linoleate 13S-lipoxygenase (EC 1.13.11.12)
9(S)-HPOT <=> H2O + 9,10-EOT (rxn07655; conditional)
9,10-EOT <=> 10-OPDA (rxn07656; gapfilling)
O2 + Linolenate <=> 13(S)-HPOT (rxn07659; conditional)
  requires: linoleate 13S-lipoxygenase (EC 1.13.11.12)
13(S)-HPOT <=> H2O + 12,13(S)-EOT (rxn07653; conditional)
12,13(S)-EOT <=> 12-OPDA (rxn02442; conditional)
ATP + CoA + OPC-8:0 <=> PPi + AMP + OPC8-CoA (rxn07677; conditional)
3-Hydroxy-OPC8-CoA <=> H2O + trans-2-Enoyl-OPC8-CoA (rxn07679; conditional)
FAD + OPC8-CoA <=> FADH2 + trans-2-Enoyl-OPC8-CoA (rxn07678; conditional)
NAD + 3-Hydroxy-OPC8-CoA <=> NADH + H+ + 3-Oxo-OPC8-CoA (rxn07680; conditional)
  requires: long-chain-3-hydroxyacyl-CoA dehydrogenase (EC 1.1.1.211) OR 3-hydroxyacyl-CoA dehydrogenase (EC 1.1.1.35)
Acetyl-CoA + OPC6-CoA <=> CoA + 3-Oxo-OPC8-CoA (rxn07681; conditional)
3-Hydroxy-OPC6-CoA <=> H2O + trans-2-Enoyl-OPC6-CoA (rxn07683; conditional)
FAD + OPC6-CoA <=> FADH2 + trans-2-Enoyl-OPC6-CoA (rxn07682; conditional)
NAD + 3-Hydroxy-OPC6-CoA <=> NADH + H+ + 3-Oxo-OPC6-CoA (rxn07684; conditional)
  requires: long-chain-3-hydroxyacyl-CoA dehydrogenase (EC 1.1.1.211) OR 3-hydroxyacyl-CoA dehydrogenase (EC 1.1.1.35)
Acetyl-CoA + OPC4-CoA <=> CoA + 3-Oxo-OPC6-CoA (rxn07685; conditional)
3-Hydroxy-OPC4-CoA <=> H2O + trans-2-Enoyl-OPC4-CoA (rxn07687; conditional)
FAD + OPC4-CoA <=> FADH2 + trans-2-Enoyl-OPC4-CoA (rxn07686; conditional)
NAD + 3-Hydroxy-OPC4-CoA <=> NADH + H+ + 3-Oxo-OPC4-CoA (rxn07688; conditional)
  requires: long-chain-3-hydroxyacyl-CoA dehydrogenase (EC 1.1.1.211) OR 3-hydroxyacyl-CoA dehydrogenase (EC 1.1.1.35)
9(S)-HPOT <=> H2O + Colnelenic acid (rxn07657; conditional)
9(S)-HPOT <=> 9-Oxononanoic acid + 3,6-Nonadienal (rxn07658; gapfilling)
13(S)-HPOT <=> 3-Hexenal + 12-Oxo-9(Z)-dodecenoic acid (rxn07660; gapfilling)